NR1H3-RXRB complex
Homo sapiens, CORUM

It was found, that LXRalpha interacted with RXRalpha, RXRbeta, or RXRgamma when coexpressed in 293T cells.

Synonyms: LXRalpha-NR2B2 complex
Functions: nucleus; regulation of DNA-templated transcription; cellular response to hormone stimulus
Cell line: HEK293 cells
Purification: coimmunoprecipitation
Reference: PMID 26389695

Subunits (2):
- NR1H3 (nuclear receptor subfamily 1 group H member 3): Oxysterols receptor LXR-alpha
- RXRB (retinoid X receptor beta): Retinoic acid receptor RXR-beta
